CED-3-activated suppression of AKT signaling by CNT-1
Caspase-activated phosphoinositide binding by CNT-1 promotes apoptosis by inhibiting the AKT pathway. Akihisa Nakagawa, et al. Nat Struct Mol Biol. 2014 Dec;21(12):1082-1090. PMC4256149, F8

A model of CED-3-activated suppression of AKT signaling by CNT-1 in C. elegans. In non-apoptotic cells, some AKT kinases are recruited to the plasma membrane and activated by PIP3 to transduce the survival signal. In apoptotic cells, CNT-1 is cleaved by activated CED-3 to generate potent phosphoinositide-binding tCNT-1, which translocates to the plasma membrane from the cytoplasm. tCNT-1 outcompetes AKT kinases for binding to PIP3 and thus displaces and inactivates AKT kinases, leading to loss of the survival signal and apoptosis.

Text mining of the figure suggests these Caenorhabditis elegans genes: age-1, daf-18, cnt-1
